Relations of Homo sapiens PDE8B in Recon X, through Pathway Commons
Pathway Commons derived these pairs by rule from the database's reactions. Any PMIDs belong to those reactions, and may not test the pair.

PDE8B catalyses a step that follows the step catalysed by ADCY1 [PMID 1427768, 1677768, 2001286, 2114169, 3104109, 6328915 and 60 more]; ADCY10 [PMID 1427768, 1677768, 2001286, 2114169, 3104109, 6328915 and 60 more]; ADCY3 [PMID 1427768, 1677768, 2001286, 2114169, 3104109, 6328915 and 61 more]; ADCY4 [PMID 1427768, 1677768, 2001286, 2114169, 3104109, 6328915 and 60 more]; ADCY5 [PMID 1427768, 1677768, 2001286, 2114169, 3104109, 6328915 and 60 more]; ADCY6 [PMID 1427768, 1677768, 2001286, 2114169, 3104109, 6328915 and 60 more]; ADCY7 [PMID 1427768, 1677768, 2001286, 2114169, 3104109, 6328915 and 60 more]; ADCY9 [PMID 1427768, 1677768, 2001286, 2114169, 3104109, 6328915 and 60 more].
PDE8B catalyses a step that precedes the step catalysed by AACS [PMID 8884271, 9210593, 9419816, 10725373, 10872825, 10906126 and 14 more]; ACSL1 [PMID 8884271, 9210593, 9419816, 10725373, 10872825, 10906126 and 14 more]; ACSL3 [PMID 8884271, 9210593, 9419816, 10725373, 10872825, 10906126 and 14 more]; ACSL4 [PMID 8884271, 9210593, 9419816, 10725373, 10872825, 10906126 and 14 more]; AK1 [PMID 8884271, 9210593, 9419816, 10725373, 10872825, 10906126 and 13 more]; AK5 [PMID 8884271, 9210593, 9419816, 9434148, 10725373, 10872825 and 14 more]; AK7 [PMID 8884271, 9210593, 9419816, 10725373, 10872825, 10906126 and 13 more]; ALDH1A3 [PMID 8884271, 9210593, 9419816, 10725373, 10872825, 10906126 and 15 more]; ALDH3A1 [PMID 8884271, 9210593, 9419816, 10725373, 10872825, 10906126 and 15 more]; ALDH3B1 [PMID 8884271, 9210593, 9419816, 10725373, 10872825, 10906126 and 15 more]; ALDH3B2 [PMID 8884271, 9210593, 9419816, 10725373, 10872825, 10906126 and 15 more]; AMPD1 [PMID 1400401, 1429593, 2345176, 8562305, 8884271, 9102399 and 26 more]; AMPD2 [PMID 1400401, 1429593, 2345176, 8562305, 8884271, 9102399 and 26 more]; AMPD3 [PMID 1400401, 1429593, 2345176, 8562305, 8884271, 9102399 and 26 more]; BAAT [PMID 8884271, 9210593, 9419816, 10725373, 10872825, 10906126 and 14 more]; FASN [PMID 8884271, 9210593, 9419816, 9759482, 10725373, 10872825 and 16 more]; GPD2 [PMID 1924964, 2009071, 2884217, 7341659, 8884271, 9210593 and 18 more]; LEFTY1 [PMID 438652, 6173037, 8884271, 9210593, 9419816, 10725373 and 18 more]; NT5C2 [PMID 8884271, 9210593, 9419816, 10725373, 10872825, 10906126 and 14 more]; OXSM [PMID 8884271, 9210593, 9419816, 9759482, 10725373, 10872825 and 16 more]; PRPS1 [PMID 8884271, 9210593, 9419816, 10725373, 10872825, 10906126 and 13 more]; PRPS2 [PMID 8884271, 9210593, 9419816, 10725373, 10872825, 10906126 and 13 more]; PYCR1 [PMID 438652, 6173037, 8884271, 9210593, 9419816, 10725373 and 18 more]; PYCR2 [PMID 438652, 6173037, 8884271, 9210593, 9419816, 10725373 and 18 more]; PYCR3 [PMID 438652, 6173037, 8884271, 9210593, 9419816, 10725373 and 18 more].
PDE8B catalyses a step that precedes the step catalysed by SLC27A2 [PMID 8884271, 9210593, 9419816, 10725373, 10872825, 10906126 and 13 more].
PDE8B controls consumption of 3',5'-cyclic AMP(1-) [PMID 8562305, 8884271, 9102399, 9210593, 9371714, 9419816 and 22 more].
PDE8B controls production of adenosine 5'-monophosphate [PMID 8884271, 9210593, 9419816, 10725373, 10872825, 10906126 and 13 more].